# SUPT7L
Organism: Homo sapiens
Modification: acetylation
Protein name: STAGA complex 65 subunit gamma

Substrates and sites (the sources may list a subunit or partner of the modifying enzyme):
1. H3-3B: Lys10 [SIGNOR; PMID 34811519]; Lys15 [SIGNOR; PMID 34811519]
2. H3-4: Lys10 [SIGNOR; PMID 34811519]; Lys15 [SIGNOR; PMID 34811519]
3. H3-5: Lys10 [SIGNOR; PMID 34811519]; Lys15 [SIGNOR; PMID 34811519]
4. H3-7: Lys10 [SIGNOR; PMID 34811519]; Lys15 [SIGNOR; PMID 34811519]
5. H3C13: Lys10 [SIGNOR; PMID 34811519]; Lys15 [SIGNOR; PMID 34811519]
6. H3C3: Lys10 [SIGNOR; PMID 34811519]; Lys15 [SIGNOR; PMID 34811519]
7. H3Y1: Lys10 [SIGNOR; PMID 34811519]
8. H3Y2: Lys10 [SIGNOR; PMID 34811519]